Possible Homo sapiens genes, matched automatically to the figure's text: NRAS, RAF1, BRAF, MAP2K1, MAP2K2, MAPK3, MAPK1

Caption: Oncogenic function of the MAPK signaling pathway. Genetic aberrations in this pathway are found in a vast majority of melanomas, with driver mutations in BRAF (V600E or V600K) occurring most often. The activation of BRAF results into phosphorylation of MEK and the activation of downstream MAP kinases like ERK. The pathway co-regulates tumor cell proliferation and cell survival; inhibition of BRAF downregulates the oncogenic function of MAPK signaling []. However, resistance to BRAF therapy is observed in about 50% of BRAF-mutated patients within 6–7 months after start of therapy. The CRAF-mediated reactivation of MAPK signaling pathway can be effectively blocked by the additional use of a MEK inhibitor (combined BRAF-MEK blockade), prolonging time to resistance development considerably. Consequently, anti-BRAF directed monotherapy is no longer used today. Figure adapted from Jenkins RW [] and created byGellrich FF.
Paper: Systemic Therapy of Metastatic Melanoma: On the Road to Cure. Julian Steininger, et al. Cancers (Basel). 2021 Mar;13(6):1430. PMC8003858, F3
Pathway figure: Oncogenic function of the MAPK signaling pathway
